Pathway figure: Synthetic pathway for starting compound 3
Paper: PMC6268893
